Organism: Homo sapiens
Source: Ramilowski location, location

Members (4):
ATP8A1, DBH, SYT1, SYT2

Category: chromaffin granule membrane